# cymR regulon

Organism: Bacillus subtilis 168
Source: SubtiWiki

transcription repressor

Repressed targets (43):
Operon scmK-snaB-yxeM-yxeN-yxeO-sndB-yxeQ
  - scmK, N-acetyl-S-(2-succino)-L-cysteine oxygenase
  - snaB (BSU_39510), S-(2-succino)-L-cysteine N-acetyltransferase
  - yxeM (BSU_39500), putative S-(2-succino)cysteine ABC transporter (binding protein)
  - yxeN (BSU_39490), putative S-(2-succino)cysteine ABC transporter (permease)
  - yxeO (BSU_39480), putative S-(2-succino)cysteine ABC transporter (ATP-binding protein)
  - sndB (BSU_39470), N-acetylcysteine deacetylase
  - yxeQ (BSU_39460), cis-aconitate decarboxylase
- tcyP (BSU_09130), cystine and diaminopimelate transporter
- cysK (BSU_00730), cysteine synthase
Operon snaA-tcyJ-tcyK-tcyL-tcyM-tcyN-cmoO-cmoI-cmoJ-ribR-sndA-ytnM
  - snaA (BSU_29390), sulphur N-acetylase
  - tcyJ (BSU_29380), cystine and cysteinopantetheine ABC transporter (binding protein)
  - tcyK (BSU_29370), cystine and cysteinopantetheine ABC transporter (binding protein)
  - tcyL (BSU_29360), cystine and cysteinopantetheine ABC transporter (permease)
  - tcyM (BSU_29350), cystine and cysteinopantetheine ABC transporter (permease)
  - tcyN (BSU_29340), cystine and cysteinopantetheine ABC transporter (ATP-binding protein)
  - cmoO (BSU_29330), monooxygenase
  - cmoI (BSU_29320), glutaredoxin
  - cmoJ (BSU_29310), flavin-dependent monooxygenase
  - ribR (BSU_29300), riboflavin kinase with preference for dihydroriboflavin
  - sndA (BSU_29290), N-acetylcysteine deacetylase
  - ytnM (BSU_29280), unknown
Operon yrrT-mtnN-mccA-mccB-yrhC
  - yrrT (BSU_27280), putative AdoMet-dependent methyltransferase
  - mtnN (BSU_27270), methylthioadenosine nucleosidase
  - mccA (BSU_27260), O-acetylserine-thiol-lyase
  - mccB (BSU_27250), cystathionine lyase/  homocysteine gamma-lyase
  - yrhC (BSU_27240), unknown
Operon ssuB-ssuA-ssuC-ssuD-ygaN
  - ssuB (BSU_08830), aliphatic sulfonate ABC transporter (ATP-binding protein)
  - ssuA (BSU_08840), aliphatic sulfonate ABC transporter (binding lipoprotein)
  - ssuC (BSU_08850), aliphatic sulfonate ABC transporter (permease)
  - ssuD (BSU_08860), aliphatic sulfonate monooxygenase
  - ygaN (BSU_08870), unknown
- ascR (BSU_29400), alkyl-sulphur catabolism regulator, transcriptional activator (LysR family)
Operon yezD-yetJ
  - yezD (BSU_07190), unknown
  - yetJ (BSU_07200), pH-dependent calcium leak
- ydbM (BSU_04520), acyl-CoA dehydrogenase
Operon cysH-cysP-sat-cysC-ylnD-sirB-ylnF
  - cysH (BSU_15570), phosphoadenosine phosphosulfate sulfotransferase: transcription repression
  - cysP (BSU_15580), sulfate transport in via proton symport: transcription repression
  - sat (BSU_15590), sulfate adenylyltransferase: transcription repression
  - cysC (BSU_15600), adenylyl-sulfate kinase: transcription repression
  - ylnD (BSU_15610), probable uroporphyrin-III C-methyltransferase: transcription repression
  - sirB (BSU_15620), sirohydrochlorin ferrochelatase: transcription repression
  - ylnF (BSU_15630), probably precorrin-2 dehydrogenase: transcription repression
- yxeK (BSU_39520), putative monooxygenase

Regulator gene: transcriptional regulator of cysteine biosynthesis
Function: regulation of sulfur metabolism
Locus: BSU_27520
References: PMID 16513748
